titanium dioxide
organism not stated, Comparative Toxicogenomics Database, MeSH C009495

Titanium dioxide results in increased mutagenesis of gene:
- HPRT1 (PMID 28400324)

Interactions in context:
- titanium dioxide binds to and affects the activity of CAT protein (PMID 24931876)

Effects on cell and tissue processes:
- titanium dioxide results in increased cellular response to DNA damage stimulus (PMID 24631018)
